Organism: Mus musculus

Receptors in cell-cell communication lists:
- Crhr1 (Corticotropin-releasing hormone receptor 1): listed by Baccin 2020, Cain 2020, CellChatDB v2, CellTalkDB, ConnectomeDB2025, LIANA mouse consensus, NeuronChatDB, NicheNet v1, OmniPath ligrecextra, Skelly 2018, Yuzwa 2016; [this ligand] signalling; secreted signaling; KEGG: mmu04080; Neuropeptide; inferred from the human pair; stimulation; secreted ligand; curators' verdict: not expressed; PMID 30109816, 11123370, 15450949, 7692441, 9178757, 9326293, 9851694, 8612563, 18801728, 9423932, 19124613, 8536644, 7477349, 20966082, 11416224, 32004469, 10598591
- Crhr2 (Corticotropin-releasing hormone receptor 2): listed by Baccin 2020, Cain 2020, CellChatDB v2, CellTalkDB, ConnectomeDB2025, LIANA mouse consensus, NeuronChatDB, NicheNet v1, OmniPath ligrecextra, Skelly 2018, Yuzwa 2016; [this ligand] signalling; secreted signaling; KEGG: mmu04080; Neuropeptide; inferred from the human pair; stimulation; secreted ligand; curators' verdict: not expressed; PMID 30109816, 11123370, 15450949, 8536644, 8243338, 23504413
- Mc2r (Adrenocorticotropic hormone receptor): listed by Baccin 2020, Cain 2020, LIANA mouse consensus, NicheNet v1, OmniPath ligrecextra, Skelly 2018; stimulation; secreted ligand; curators' verdict: not expressed
- Adrb2 (Beta-2 adrenergic receptor): listed by LIANA mouse consensus, NicheNet v1, OmniPath ligrecextra; predicted; PMID 32196115
- Adrb3 (Beta-3 adrenergic receptor): listed by LIANA mouse consensus, NicheNet v1, OmniPath ligrecextra; predicted; PMID 32196115
- Gpr20 (G protein-coupled receptor 20): listed by LIANA mouse consensus, NicheNet v1, OmniPath ligrecextra; predicted; PMID 32196115
- Pth1r (Parathyroid hormone/parathyroid hormone-related peptide receptor): listed by LIANA mouse consensus, NicheNet v1, OmniPath ligrecextra; predicted; PMID 32196115
- Ramp2 (Receptor activity-modifying protein 2): listed by LIANA mouse consensus, NicheNet v1, OmniPath ligrecextra; predicted; PMID 32196115
- Ramp3 (Receptor activity-modifying protein 3): listed by LIANA mouse consensus, NicheNet v1, OmniPath ligrecextra; predicted; PMID 32196115
- Tshr (Thyrotropin receptor): listed by LIANA mouse consensus, NicheNet v1, OmniPath ligrecextra; predicted; PMID 32196115
- Vipr1 (Vasoactive intestinal polypeptide receptor 1): listed by LIANA mouse consensus, NicheNet v1, OmniPath ligrecextra; predicted; PMID 32196115
- Adcyap1r1 (Pituitary adenylate cyclase-activating polypeptide type I receptor): listed by LIANA mouse consensus, NicheNet v1; predicted
- Gpr84 (G protein-coupled receptor 84): listed by LIANA mouse consensus, NicheNet v1; predicted
- A0A0R4J100: listed by OmniPath ligrecextra; PMID 32196115
- Adora2a (Adenosine receptor A2a): listed by NicheNet v1; predicted
- Adora2b (Adenosine receptor A2b): listed by NicheNet v1; predicted
- Adrb1 (Beta-1 adrenergic receptor): listed by NicheNet v1; predicted
- Avpr2 (Vasopressin V2 receptor): listed by NicheNet v1; predicted
- Calcr (Calcitonin receptor): listed by NicheNet v1; predicted
- Calcrl (Calcitonin gene-related peptide type 1 receptor): listed by NicheNet v1; predicted
- Drd1 (Dopamine receptor D1): listed by NicheNet v1; predicted
- Drd5 (Dopamine receptor D5): listed by NicheNet v1; predicted
- Fshr (Follicle-stimulating hormone receptor): listed by NicheNet v1; predicted
- Gcgr (Glucagon receptor): listed by NicheNet v1; predicted
- Ghrhr (Growth hormone-releasing hormone receptor): listed by NicheNet v1; predicted
- Gipr (Gastric inhibitory polypeptide receptor): listed by NicheNet v1; predicted
- Glp1r (Glucagon-like peptide 1 receptor): listed by NicheNet v1; predicted
- Glp2r (Glucagon-like peptide 2 receptor): listed by NicheNet v1; predicted
- Gpbar1 (G protein-coupled bile acid receptor 1): listed by NicheNet v1; predicted
- Gpr15 (G protein-coupled receptor 15): listed by NicheNet v1; predicted
- Gpr150 (Probable G protein-coupled receptor 150): listed by NicheNet v1; predicted
- Gpr176 (G protein-coupled receptor 176): listed by NicheNet v1; predicted
- Gpr25 (C-X-C chemokine receptor GPR25): listed by NicheNet v1; predicted
- Gpr27 (Probable G protein-coupled receptor 27): listed by NicheNet v1; predicted
- Gpr45 (Protein carrier GPR45): listed by NicheNet v1; predicted
- Gpr83 (G protein-coupled receptor 83): listed by NicheNet v1; predicted
- Hrh2 (Histamine H2 receptor): listed by NicheNet v1; predicted
- Htr4 (5-hydroxytryptamine receptor 4): listed by NicheNet v1; predicted
- Htr6 (5-hydroxytryptamine receptor 6): listed by NicheNet v1; predicted
- Htr7 (5-hydroxytryptamine receptor 7): listed by NicheNet v1; predicted
- Lhcgr (Lutropin-choriogonadotropic hormone receptor): listed by NicheNet v1; predicted
- Mc1r (Melanocyte-stimulating hormone receptor): listed by NicheNet v1; predicted
- Mc3r (Melanocortin receptor 3): listed by NicheNet v1; predicted
- Mc4r (Melanocortin receptor 4): listed by NicheNet v1; predicted
- Mc5r (Melanocortin receptor 5): listed by NicheNet v1; predicted
- Npsr1 (Neuropeptide S receptor): listed by NicheNet v1; predicted
- Ptgdr (Prostaglandin D2 receptor): listed by NicheNet v1; predicted
- Ptger2 (Prostaglandin E2 receptor EP2 subtype): listed by NicheNet v1; predicted
- Ptger4 (Prostaglandin E2 receptor EP4 subtype): listed by NicheNet v1; predicted
- Ptgir (Prostacyclin receptor): listed by NicheNet v1; predicted
- Pth2r (Parathyroid hormone 2 receptor): listed by NicheNet v1; predicted
- Ramp1 (Receptor activity-modifying protein 1): listed by NicheNet v1; predicted
- Rxfp1 (Relaxin receptor 1): listed by NicheNet v1; predicted
- Rxfp2 (Relaxin receptor 2): listed by NicheNet v1; predicted
- Sctr (Secretin receptor): listed by NicheNet v1; predicted
- Taar1 (Trace amine-associated receptor 1): listed by NicheNet v1; predicted
- Vipr2 (Vasoactive intestinal polypeptide receptor 2): listed by NicheNet v1; predicted

Ligand: Crh
Protein name: Corticotropin-releasing hormone